RHEA:69036: 5beta-androstane-3,17-dione + NADPH + H(+) = 3beta-hydroxy-5beta-androstane-17-one + NADP(+)

Left side:
- 5beta-androstane-3,17-dione [5β-androstane-3,17-dione]: CHEBI:16985; formula C19H28O2, charge 0; SMILES C[C@]12CCC(=O)C[C@H]1CC[C@@H]1[C@@H]2CC[C@]2(C)C(=O)CC[C@@H]12
- NADPH [NADPH(4−)]: CHEBI:57783; formula C21H26N7O17P3, charge -4; SMILES NC(=O)C1=CN([C@@H]2O[C@H](COP(=O)([O-])OP(=O)([O-])OC[C@H]3O[C@@H](n4cnc5c(N)ncnc54)[C@H](OP(=O)([O-])[O-])[C@@H]3O)[C@@H](O)[C@H]2O)C=CC1
- H(+) [hydron]: CHEBI:15378; formula H, charge 1; SMILES [H+]
Right side:
- 3beta-hydroxy-5beta-androstane-17-one [epietiocholanolone]: CHEBI:89524; formula C19H30O2, charge 0; SMILES C[C@]12CC[C@H](O)C[C@H]1CC[C@@H]1[C@@H]2CC[C@]2(C)C(=O)CC[C@@H]12
- NADP(+) [NADP(3−)]: CHEBI:58349; formula C21H25N7O17P3, charge -3; SMILES NC(=O)c1ccc[n+]([C@@H]2O[C@H](COP(=O)([O-])OP(=O)([O-])OC[C@H]3O[C@@H](n4cnc5c(N)ncnc54)[C@H](OP(=O)([O-])[O-])[C@@H]3O)[C@@H](O)[C@H]2O)c1
Reaction SMILES (left to right): [H][C@]12CC[C@]3([H])[C@]([H])(CC[C@]4(C)C(=O)CC[C@@]34[H])[C@@]1(C)CCC(=O)C2.NC(=O)C1=CN([C@@H]2O[C@H](COP(=O)([O-])OP(=O)([O-])OC[C@H]3O[C@@H](N4C=NC5=C4N=CN=C5N)[C@H](OP(=O)([O-])[O-])[C@@H]3O)[C@@H](O)[C@H]2O)C=CC1.[H+]>>[H][C@]12CC[C@]3([H])[C@]([H])(CC[C@]4(C)C(=O)CC[C@@]34[H])[C@@]1(C)CC[C@H](O)C2.NC(=O)C1=CC=C[N+]([C@@H]2O[C@H](COP(=O)([O-])OP(=O)([O-])OC[C@H]3O[C@@H](N4C=NC5=C4N=CN=C5N)[C@H](OP(=O)([O-])[O-])[C@@H]3O)[C@@H](O)[C@H]2O)=C1
Status: approved, chemically balanced.
Gene Ontology function: GO:0000253 3-beta-hydroxysteroid 3-dehydrogenase (NADP+) activity
Specific form of: a 3beta-hydroxysteroid + NADP(+) = a 3-oxosteroid + NADPH + H(+) (RHEA:34787)

Enzymes curated in Swiss-Prot (2 proteins, 2 organisms):
- Homo sapiens (Human): DHRS4, Dehydrogenase/reductase SDR family member 4 (Q9BTZ2; physiological direction left-to-right; experimental; PMID:18571493)
- Pongo abelii (Sumatran orangutan) (Pongo pygmaeus abelii): DHRS4, Dehydrogenase/reductase SDR family member 4 (Q5RCF8; physiological direction left-to-right; by similarity)

Literature: PMID:18571493
